SynGO synapse annotation of Rab5a
GO-CAM causal activity model. Organism: Rattus norvegicus.
Rationale: Fig.2: " Rab5 Overexpression Selectively Depresses AMPA Receptor-Mediated Synaptic Transmission" Fig.3: "Rab5 Removes AMPARs Locally from the Spine Plasma Membrane" Fig.4: "Rab5(dn) Blocks and Rab5(wt) Mimics LTD in CA1 Neurons". Experimental description: - "Ultrastructural localization of endogenous Rab5 in CA1 neurons of rat hippocampus."
Gene products: Rab5a

Annotated activities:
1. activity of Rab5a [confocal microscopy, field potential recording, over expression analysis, patch-clamp recording: PMID 15629704]
   part of: postsynaptic neurotransmitter receptor internalization (occurs in glutamatergic synapse (part of hippocampal formation)) [PMID 15629704]